This study
Genetic and molecular factors underlying human longevity and epigenetic aging. Kai Gai, et al. NPJ Aging. 2026 Dec;12(1). PMC13272799, F1

This study uses GWAS summary statistics for five aging-related traits and 13 putative risk factors, along with five types of molecular QTL datasets. We first performed the LDSC and GSMR analysis to identify the risk factors associated with aging-related traits. We then integrated the GWAS summary data for aging-related traits with five types of molecular data to identify the associated molecular phenotypes. The identified significant associations were further validated with differential expression analysis, pathway enrichment analysis, and Drug target enrichment analysis
